Dihydrokalafungin dihydroquinone form (cpd19625) in ModelSEED biochemistry

formula C16H15O6, charge -1, mass 304.0; SMILES C[C@H]1O[C@H](CC(=O)[O-])Cc2c1c(O)c1c(O)cccc1c2O; InChIKey GBBQTBKHHWHZSJ-SFYZADRCSA-M

Synonyms: 22-[(1R,3S)-5,9,10-trihydroxy-1-methyl-1H,3H,4H-naphtho[2,3-c]pyran-3-yl]acetate; DHKred

KEGG C18360; MetaCyc CPD-19413

Formed in:
- NADH + H+ + Dihydrokalafungin <=> NAD + Dihydrokalafungin dihydroquinone form (rxn16161)
- O2 + FMNH2 + 5-Deoxodihydrokalafungin => H2O + FMN + Dihydrokalafungin dihydroquinone form (rxn43719)
Consumed in:
- O2 + FMNH2 + Dihydrokalafungin dihydroquinone form => H2O + FMN + DHK-OH (rxn16162, EC 1.14.14.-)